Murein Recycling in Escherichia coli O157:H7 str. EDL933
Subsystem of iZ_1308, a genome-scale metabolic model of Escherichia coli O157:H7 str. EDL933. It holds 38 reactions and 29 genes.

1. D-alanine-D-alanine dipeptidase (ALAALAD), EC 3.4.13.22
   D-Alanyl-D-alanine + H2O => 2 D-Alanine  (cytosol)
   Genes: Z2222
   Rhea 20662, 20664; KEGG R07651; MetaNetX MNXR95675

2. Murein D,D-endopeptidase (murein3px4p) (periplasm) (MDDEP2pp)
   H2O + Two disacharide linked murein units, tripeptide crosslinked tetrapeptide (A2pm->D-ala) (middle of chain) => Two linked disacharide tetrapeptide and tripeptide murein units (uncrosslinked, middle of chain)  (periplasm)
   Genes: dacB [Z4544] or mepA [Z3591] or pbpG [Z3383]
   MetaNetX MNXR101435

3. Murein lytic transglycosylase (murein4p3p) (periplasm) (MLTGY2pp)
   Two linked disacharide tetrapeptide and tripeptide murein units (uncrosslinked, middle of chain) => N-Acetyl-D-glucosamine(anhydrous)N-Acetylmuramyl-tripeptide + N-Acetyl-D-glucosamine(anhydrous)N-Acetylmuramyl-tetrapeptide  (periplasm)
   Genes: mltE [Z1956] or yfhD [Z3838] or mltC [Z4308] or slt [Z5994] or mltA [Z4130] or mltB [Z4004]
   MetaNetX MNXR143246

4. N-Acetyl-D-glucosamine(anhydrous)N-Acetylmuramyl-tripeptide amidase (periplasm) (AGM3PApp)
   N-Acetyl-D-glucosamine(anhydrous)N-Acetylmuramyl-tripeptide + H2O => L-alanine-D-glutamate-meso-2,6-diaminoheptanedioate + N-Acetyl-D-glucosamine(anhydrous)N-Acetylmuramic acid  (periplasm)
   Genes: amiA [Z3700] or Z4134 or amiB [Z5776]
   MetaNetX MNXR95543

5. Tripeptide (LalaDgluMdap) transport via ABC system (periplasm) (3PEPTabcpp)
   L-alanine-D-glutamate-meso-2,6-diaminoheptanedioate [periplasm] + ATP [cytosol] + H2O [cytosol] => L-alanine-D-glutamate-meso-2,6-diaminoheptanedioate [cytosol] + ADP [cytosol] + H+ [cytosol] + Phosphate [cytosol]
   Genes: Z2438 and oppB [Z2020] and oppC [Z2021] and oppD [Z2022] and oppF [Z2023]
   MetaNetX MNXR94970

6. L-alanyl-gamma-D-glutamyl-meso-diaminopimelate hydrolase (LADGMDH)
   L-alanine-D-glutamate-meso-2,6-diaminoheptanedioate + H2O => Meso-2,6-Diaminoheptanedioate + L-alanine-D-glutamate  (cytosol)
   Genes: ycjI [Z2448]
   MetaNetX MNXR101002

7. L-alanyl-gamma-glutamate epimerase (ALAGLUE), EC 5.1.1.20
   L-alanine-D-glutamate <=> L-alanine-L-glutamate  (cytosol)
   Genes: ycjG [Z2450]
   Rhea 28394, 28395; KEGG R10938; MetaNetX MNXR95690

8. L-alanyl-gamma-L-glutamate peptidase (LALGP), EC 3.4.13.18
   L-alanine-L-glutamate + H2O => L-Alanine + L-Glutamate  (cytosol)
   Genes: pepD [Z0298]
   Rhea 29336, 29337; MetaNetX MNXR101011

9. UDP-N-acetylmuramate:L-alanyl-gamma-D-glutamyl-meso-diaminopimelate ligase (UM3PL)
   L-alanine-D-glutamate-meso-2,6-diaminoheptanedioate + ATP + UDP-N-acetylmuramate => ADP + H+ + Phosphate + UDP-N-acetylmuramoyl-L-alanyl-D-gamma-glutamyl-meso-2,6-diaminopimelate  (cytosol)
   Genes: yjfG [Z5843]
   MetaNetX MNXR143440

10. GlcNAc-anhMurNAc transport in via proton symport (periplasm) (AGMt2pp)
   N-Acetyl-D-glucosamine(anhydrous)N-Acetylmuramic acid [periplasm] + H+ [periplasm] => N-Acetyl-D-glucosamine(anhydrous)N-Acetylmuramic acid [cytosol] + H+ [cytosol]
   Genes: ampG [Z0536]
   MetaNetX MNXR95555

11. N-Acetyl-D-glucosamine(anhydrous)N-Acetylmuramyl beta -1,4-N-acetylglucosaminidase (AGMH)
   N-Acetyl-D-glucosamine(anhydrous)N-Acetylmuramic acid + H2O => N-Acetyl-D-glucosamine + 1,6-anhydrous-N-Acetylmuramate  (cytosol)
   Genes: ycfO [Z1746]
   MetaNetX MNXR95550

12. N-acetylglucosamine kinase (ACGAMK), EC 2.7.1.59
   N-Acetyl-D-glucosamine + ATP => N-Acetyl-D-glucosamine 6-phosphate + ADP + H+  (cytosol)
   Genes: ycfX [Z1760]
   Rhea 17420, 17418; KEGG R01201; MetaNetX MNXR95249

13. 1,6-anhydrous-N-Acetylmuramate kinase (ANHMK)
   1,6-anhydrous-N-Acetylmuramate + ATP + H2O => N-acetylmuramate 6-phosphate + ADP + H+  (cytosol)
   Genes: Z2654
   MetaNetX MNXR95840

14. GlcNAc-anhMurNAc tripeptide transport in via proton symport (periplasm) (AGM3Pt2pp)
   N-Acetyl-D-glucosamine(anhydrous)N-Acetylmuramyl-tripeptide [periplasm] + H+ [periplasm] => N-Acetyl-D-glucosamine(anhydrous)N-Acetylmuramyl-tripeptide [cytosol] + H+ [cytosol]
   Genes: ampG [Z0536]
   MetaNetX MNXR95545

15. N-Acetyl-D-glucosamine(anhydrous)N-Acetylmuramyl-tripeptide amidase (AGM3PA)
   N-Acetyl-D-glucosamine(anhydrous)N-Acetylmuramyl-tripeptide + H2O => L-alanine-D-glutamate-meso-2,6-diaminoheptanedioate + N-Acetyl-D-glucosamine(anhydrous)N-Acetylmuramic acid  (cytosol)
   Genes: ampD [Z0120]
   MetaNetX MNXR95543

16. N-Acetyl-D-glucosamine(anhydrous)N-Acetylmuramyl-tripeptide beta -1,4-N-acetylglucosaminidase (AGM3PH)
   N-Acetyl-D-glucosamine(anhydrous)N-Acetylmuramyl-tripeptide + H2O => N-Acetyl-D-glucosamine + 1,6-anhydrous-N-Acetylmuramyl-tripeptide  (cytosol)
   Genes: ycfO [Z1746]
   MetaNetX MNXR95544

17. Anhydrous-N-Acetylmuramyl-tripeptide amidase (AM3PA)
   1,6-anhydrous-N-Acetylmuramyl-tripeptide + H2O => L-alanine-D-glutamate-meso-2,6-diaminoheptanedioate + 1,6-anhydrous-N-Acetylmuramate  (cytosol)
   Genes: ampD [Z0120]
   MetaNetX MNXR95792

18. N-Acetyl-D-glucosamine(anhydrous)N-Acetylmuramyl-tetrapeptide amidase (periplasm) (AGM4PApp)
   N-Acetyl-D-glucosamine(anhydrous)N-Acetylmuramyl-tetrapeptide + H2O => L-alanine-D-glutamate-meso-2,6-diaminoheptanedioate-D-alanine + N-Acetyl-D-glucosamine(anhydrous)N-Acetylmuramic acid  (periplasm)
   Genes: amiA [Z3700] or Z4134 or amiB [Z5776]
   MetaNetX MNXR95546

19. Tetrapeptide L,D-carboxypeptidase (periplasm) (4PCPpp)
   L-alanine-D-glutamate-meso-2,6-diaminoheptanedioate-D-alanine + H2O => L-alanine-D-glutamate-meso-2,6-diaminoheptanedioate + D-Alanine  (periplasm)
   MetaNetX MNXR95049

20. Tetrapeptide (LalaDgluMdapDala) transport via ABC system (periplasm) (4PEPTabcpp)
   L-alanine-D-glutamate-meso-2,6-diaminoheptanedioate-D-alanine [periplasm] + ATP [cytosol] + H2O [cytosol] => L-alanine-D-glutamate-meso-2,6-diaminoheptanedioate-D-alanine [cytosol] + ADP [cytosol] + H+ [cytosol] + Phosphate [cytosol]
   Genes: oppA [Z2019] and oppB [Z2020] and oppC [Z2021] and oppD [Z2022] and oppF [Z2023]
   MetaNetX MNXR95050

21. Tetrapeptide L,D-carboxypeptidase (4PCP)
   L-alanine-D-glutamate-meso-2,6-diaminoheptanedioate-D-alanine + H2O => L-alanine-D-glutamate-meso-2,6-diaminoheptanedioate + D-Alanine  (cytosol)
   Genes: Z1955
   MetaNetX MNXR95049

22. UDP-N-acetylmuramate:L-alanyl-gamma-D-glutamyl-meso-diaminopimelate-D-alanine ligase (UM4PL)
   L-alanine-D-glutamate-meso-2,6-diaminoheptanedioate-D-alanine + ATP + UDP-N-acetylmuramate => ADP + H+ + Phosphate + UDP-N-acetylmuramoyl-L-alanyl-D-gamma-glutamyl-meso-2,6-diaminopimelate-D-alanine  (cytosol)
   Genes: yjfG [Z5843]
   MetaNetX MNXR143441

23. UDP-N-acetylmuramoyl-L-alanyl-D-gamma-glutamyl-meso-2,6-diaminopimelate-D-alanine L,D-carboxypeptidase (UM4PCP)
   H2O + UDP-N-acetylmuramoyl-L-alanyl-D-gamma-glutamyl-meso-2,6-diaminopimelate-D-alanine => D-Alanine + UDP-N-acetylmuramoyl-L-alanyl-D-gamma-glutamyl-meso-2,6-diaminopimelate  (cytosol)
   Genes: Z1955
   MetaNetX MNXR105116

24. N-Acetyl-D-glucosamine(anhydrous)N-Acetylmuramyl-tetrapeptide L,D-carboxypeptidase (periplasmic) (AGM4PCPpp)
   N-Acetyl-D-glucosamine(anhydrous)N-Acetylmuramyl-tetrapeptide + H2O => D-Alanine + N-Acetyl-D-glucosamine(anhydrous)N-Acetylmuramyl-tripeptide  (periplasm)
   MetaNetX MNXR95547

25. GlcNAc-anhMurNAc tetrapeptide transport in via proton symport (periplasm) (AGM4Pt2pp)
   N-Acetyl-D-glucosamine(anhydrous)N-Acetylmuramyl-tetrapeptide [periplasm] + H+ [periplasm] => N-Acetyl-D-glucosamine(anhydrous)N-Acetylmuramyl-tetrapeptide [cytosol] + H+ [cytosol]
   Genes: ampG [Z0536]
   MetaNetX MNXR95549

26. N-Acetyl-D-glucosamine(anhydrous)N-Acetylmuramyl-tetrapeptide amidase (AGM4PA)
   N-Acetyl-D-glucosamine(anhydrous)N-Acetylmuramyl-tetrapeptide + H2O => L-alanine-D-glutamate-meso-2,6-diaminoheptanedioate-D-alanine + N-Acetyl-D-glucosamine(anhydrous)N-Acetylmuramic acid  (cytosol)
   Genes: ampD [Z0120]
   MetaNetX MNXR95546

27. N-Acetyl-D-glucosamine(anhydrous)N-Acetylmuramyl-tetrapeptide L,D-carboxypeptidase (AGM4PCP)
   N-Acetyl-D-glucosamine(anhydrous)N-Acetylmuramyl-tetrapeptide + H2O => D-Alanine + N-Acetyl-D-glucosamine(anhydrous)N-Acetylmuramyl-tripeptide  (cytosol)
   Genes: Z1955
   MetaNetX MNXR95547

28. N-Acetyl-D-glucosamine(anhydrous)N-Acetylmuramyl-tetrapeptide beta -1,4-N-acetylglucosaminidase (AGM4PH)
   N-Acetyl-D-glucosamine(anhydrous)N-Acetylmuramyl-tetrapeptide + H2O => N-Acetyl-D-glucosamine + 1,6-anhydrous-N-Acetylmuramyl-tetrapeptide  (cytosol)
   Genes: ycfO [Z1746]
   MetaNetX MNXR95548

29. Anhydrous-N-Acetylmuramyl-tetrapeptide amidase (AM4PA)
   1,6-anhydrous-N-Acetylmuramyl-tetrapeptide + H2O => L-alanine-D-glutamate-meso-2,6-diaminoheptanedioate-D-alanine + 1,6-anhydrous-N-Acetylmuramate  (cytosol)
   Genes: ampD [Z0120]
   MetaNetX MNXR95793

30. Anhydrous-N-Acetylmuramyl-tetrapeptide L,D-carboxypeptidase (AM4PCP)
   1,6-anhydrous-N-Acetylmuramyl-tetrapeptide + H2O => D-Alanine + 1,6-anhydrous-N-Acetylmuramyl-tripeptide  (cytosol)
   Genes: Z1955
   MetaNetX MNXR95794

31. Murein D,D-endopeptidase (murein5px4p) (periplasm) (MDDEP3pp)
   H2O + Two disacharide linked murein units, pentapeptide crosslinked tetrapeptide (A2pm->D-ala) (middle of chain) => Two linked disacharide pentapeptide and tetrapeptide murein units (uncrosslinked, middle of chain)  (periplasm)
   Genes: dacB [Z4544] or mepA [Z3591] or pbpG [Z3383]
   MetaNetX MNXR101436

32. Murein D,D-endopeptidase (murein4px4px4p) (periplasm) (MDDEP4pp)
   H2O + Three disacharide linked murein units (tetrapeptide crosslinked tetrapeptide (A2pm->D-ala) & tetrapeptide corsslinked tetrapeptide (A2pm->D-ala)) (middle of chain) => Three disacharide linked murein units (tetrapeptide crosslinked tetrapeptide (A2pm->D-ala), one uncrosslinked tetrapaptide) (middle of chain)  (periplasm)
   Genes: dacB [Z4544] or mepA [Z3591] or pbpG [Z3383]
   MetaNetX MNXR143211

33. Murein lytic transglycosylase (murein4px4p4p) (periplasm) (MLTGY4pp)
   Three disacharide linked murein units (tetrapeptide crosslinked tetrapeptide (A2pm->D-ala), one uncrosslinked tetrapaptide) (middle of chain) => N-Acetyl-D-glucosamine(anhydrous)N-Acetylmuramyl-tetrapeptide + Two disacharide linked murein units, tetrapeptide corsslinked tetrapeptide (A2pm->D-ala) (middle of chain)  (periplasm)
   Genes: mltB [Z4004] or mltE [Z1956] or mltC [Z4308] or yfhD [Z3838] or slt [Z5994] or mltA [Z4130]
   MetaNetX MNXR143248

34. Murein D,D-endopeptidase (murein4px4p) (periplasm) (MDDEP1pp)
   H2O + Two disacharide linked murein units, tetrapeptide corsslinked tetrapeptide (A2pm->D-ala) (middle of chain) => Two linked disacharide tetrapeptide murein units (uncrosslinked, middle of chain)  (periplasm)
   Genes: dacB [Z4544] or mepA [Z3591] or pbpG [Z3383]
   MetaNetX MNXR143210

35. Murein lytic transglycosylase (murein4p4p) (periplasm) (MLTGY1pp)
   Two linked disacharide tetrapeptide murein units (uncrosslinked, middle of chain) => 2 N-Acetyl-D-glucosamine(anhydrous)N-Acetylmuramyl-tetrapeptide  (periplasm)
   Genes: yfhD [Z3838] or mltC [Z4308] or slt [Z5994] or mltA [Z4130] or mltB [Z4004] or mltE [Z1956]
   MetaNetX MNXR143245

36. Murein L,D-endopeptidase (murein3px3p) (periplasm) (MLDEP1pp)
   H2O + Two disacharide linked murein units, tripeptide crosslinked tripeptide (A2pm->A2pm) (middle of chain) => Two linked disacharide tripeptide murein units (uncrosslinked, middle of chain)  (periplasm)
   MetaNetX MNXR143242

37. Murein lytic transglycosylase (murein3p3p) (periplasm) (MLTGY3pp)
   Two linked disacharide tripeptide murein units (uncrosslinked, middle of chain) => 2 N-Acetyl-D-glucosamine(anhydrous)N-Acetylmuramyl-tripeptide  (periplasm)
   Genes: mltE [Z1956] or mltC [Z4308] or yfhD [Z3838] or slt [Z5994] or mltA [Z4130] or mltB [Z4004]
   MetaNetX MNXR143247

38. Murein L,D-endopeptidase (murein5px3p) (periplasm) (MLDEP2pp)
   H2O + Two disacharide linked murein units, pentapeptide corsslinked tripeptide (A2pm->A2pm) (middle of chain) => Two linked disacharide pentapeptide and tripeptide murein units (uncrosslinked, middle of chain)  (periplasm)
   MetaNetX MNXR143243

Genes: Z2438, oppB, oppC, oppD, oppF, Z1955, oppA, ycfX, ampD, amiA, Z4134, amiB, ycfO, ampG, Z2222, ycjG, Z2654, ycjI, pepD, dacB, mepA, pbpG, yfhD, mltC, slt, mltA, mltB, mltE, yjfG